Organism: Homo sapiens
Source: CollecTRI (part 2 of 2)
Content: signed transcription factor to target gene interactions collected from curated and text-mined resources

Repressed targets, continued:
- FOXM1: GEREDB, TRRUST; PMID 19749794, 19806025, 21518729
- PRC1: ExTRI, NTNU curated, TRRUST; PMID 12889596, 15531928
- XPO1 (exportin 1): ExTRI, TRRUST; PMID 21683812, 22284678, 24766216
- GMPS: SIGNOR; PMID 27939741
- FOXO1: GEREDB; PMID 20124456
- PTPRA: ExTRI, NTNU curated; PMID 10787423
- BIRC5 (baculoviral IAP repeat containing 5): DoRothEA-A, ExTRI, HTRI, SIGNOR, TFactS, TRRUST; PMID 11714700, 11965534, 12235242, 15087401, 15361831, 15377848, 15657147, 16432013, 16595680, 17124180, 17699779, 17916908 and 13 more
- CDC20: ExTRI, GEREDB; PMID 17873905, 19273532
- HSP90AB1: ExTRI, TFactS, TRRUST; PMID 15052775, 15284248, 21478269

Targets with no sign in the literature, counted as activated by default (612):
- AAR2: ExTRI; PMID 21159655
- ABI3BP (ABI family member 3 binding protein): GEREDB; PMID 19994723
- ABL1: ExTRI; PMID 7651743, 9037071
- ABL2: ExTRI; PMID 11375890
- ACHE: ExTRI; PMID 10435630, 10514438, 17209038, 20935676, 22243239, 2936901, 7823921, 9288775, 9525640, 9649502
- ACTA1: ExTRI; PMID 10037739
- ACTL6A: ExTRI; PMID 17878219
- ADA: DoRothEA-A, ExTRI, GEREDB, HTRI; PMID 14647469, 16410722, 19861536
- ADGRB1 (adhesion G protein-coupled receptor B1): GEREDB, TRRUST; PMID 10945020, 11875720, 20351806
- ADGRB2: DoRothEA-A; PMID 21394211
- ADIPOQ: ExTRI; PMID 20484463
- ADRA1D: ExTRI; PMID 16479015, 17077087, 24799195
- AGA: ExTRI; PMID 19428175
- AKR1B10: ExTRI, NTNU curated; PMID 19236911
- AKT2: ExTRI; PMID 21354697
- ALB (albumin): ExTRI; PMID 10542249
- ALDH3A1: ExTRI; PMID 14986171
- ALKBH2: TRRUST; PMID 20661249
- ALOX15: ExTRI; PMID 10200270
- ALOX5: ExTRI, TRRUST; PMID 17018618
- ANKRD1: ExTRI, TRRUST; PMID 20599664, 22016770
- ANKRD2: ExTRI; PMID 15136035, 22016770
- ANTXR1: TRRUST; PMID 11711532
- ANXA4: ExTRI, HTRI; PMID 21348943
- AP3B1: ExTRI; PMID 22445862
- APEX1: ExTRI, HTRI; PMID 18208837
- APLP1: ExTRI, NTNU curated; PMID 17533371
- APOB: ExTRI; PMID 22897442
- APOC3: ExTRI; PMID 22197810
- APOD: ExTRI; PMID 19001418
- APOE: ExTRI; PMID 12609999
- APP: ExTRI; PMID 12134028, 12609999, 19049493, 21559665, 8892753
- AQP1: ExTRI; PMID 10435630, 12716906
- AQP3: ExTRI, NTNU curated, TRRUST; PMID 11231003
- AQP9 (aquaporin 9): ExTRI; PMID 24280180
- AREG: ExTRI, NTNU curated; PMID 24379358
- ARL17B: HTRI; PMID 16980608
- ASAH1: GEREDB; PMID 15088070
- ASCC3: DoRothEA-A, HTRI; PMID 16980608
- ATF7: HTRI; PMID 16980608
- ATOSB: HTRI; PMID 16980608
- ATP7A (ATPase copper transporting alpha): ExTRI; PMID 12883697
- ATXN3: ExTRI; PMID 21092747
- ATXN7 (ataxin 7): ExTRI; PMID 20546728
- AXL: ExTRI; PMID 23264849
- B2M (beta-2-microglobulin): GEREDB; PMID 2523411
- B3GAT3: ExTRI; PMID 16807373
- B3GNT9: ExTRI; PMID 23523610
- B4GALT5: ExTRI; PMID 18211920
- BAD: ExTRI; PMID 17000778, 22869582
- BAG6: ExTRI; PMID 17403783
- BANP: ExTRI; PMID 17668048
- BDKRB1: ExTRI; PMID 11400161
- BHLHE40: NTNU curated; PMID 18556654
- BIK: ExTRI; PMID 17047080
- BIRC3: ExTRI; PMID 18174154
- BMP2: GEREDB; PMID 15994055
- BMP4: GEREDB; PMID 15994055
- BMP7: GEREDB; PMID 15994055
- BNIP3: ExTRI, NTNU curated; PMID 11550088, 21792176
- BRAP: ExTRI; PMID 24799195
- BSG: ExTRI; PMID 19597352
- BTG2: DoRothEA-A, ExTRI, NTNU curated, TRRUST; PMID 10321740, 15741235, 16581545, 19031424, 19551855, 21394211
- BTG3: ExTRI, NTNU curated, TRRUST; PMID 17690688, 18590053
- BUB1B: ExTRI, GEREDB, NTNU curated; PMID 15870277
- C10orf90: ExTRI; PMID 20843368
- C2: ExTRI; PMID 18296503
- CA9: ExTRI, GEREDB; PMID 10760566, 15199132
- CABLES1: TRRUST; PMID 11706030
- CACYBP: ExTRI; PMID 12067065
- CALM2: ExTRI; PMID 15225611
- CAMK4: ExTRI; PMID 9343394
- CARD11: ExTRI; PMID 18487508
- CARM1: ExTRI, TRRUST; PMID 15186775, 20462455, 21191649
- CASP10: DoRothEA-A, ExTRI, HTRI; PMID 14688482
- CASP2: ExTRI; PMID 16177095, 21859926
- CASP9: ExTRI; PMID 21298033
- CAT: ExTRI, NTNU curated; PMID 15059885, 18487368
- CCAR2: ExTRI; PMID 20074560, 20160719
- CCN2: ExTRI, NTNU curated; PMID 20697347
- CCN3: ExTRI, HTRI; PMID 18418052
- CCN5: ExTRI; PMID 18559502
- CCND2: ExTRI; PMID 21357466, 21610700
- CCNG2: ExTRI; PMID 19427386, 8806701
- CCNK: DoRothEA-A, HTRI; PMID 11988847
- CCR6: ExTRI; PMID 16230375
- CD2: ExTRI; PMID 18059034
- CD40: ExTRI; PMID 7478511
- CD59: ExTRI; PMID 11812190, 12553064
- CD74: ExTRI; PMID 11956069, 12527807, 8948636
- CDC42BPA: ExTRI; PMID 17344417
- CDCA8 (cell division cycle associated 8): HTRI; PMID 16980608
- CDH1 (cadherin 1): ExTRI; PMID 15383401, 20332115, 21478913
- CDH3: ExTRI; PMID 16115928
- CDK5: ExTRI; PMID 18490454
- CDK6: ExTRI; PMID 22270849
- CDK9 (cyclin dependent kinase 9): ExTRI; PMID 10656684, 16741955, 22100912
- CDKN2A: ExTRI; PMID 10097151, 10348346, 10652576, 10816133, 10980602, 11360201, 11402335, 11559812, 11739748, 11818069, 12091906, 12384561 and 28 more
- CDKN2B (cyclin dependent kinase inhibitor 2B): ExTRI; PMID 17070097
- CES2: ExTRI; PMID 16963839
- CHKA: ExTRI, NTNU curated; PMID 10094833, 9501176
- CHML: ExTRI; PMID 20124454
- CHMP4C (charged multivesicular body protein 4C): GEREDB; PMID 19302216
- CKAP2: ExTRI; PMID 16061649
- CLCA2: ExTRI; PMID 22990203
- CLDN20 (claudin 20): HTRI; PMID 17404570
- CLTC: ExTRI; PMID 16618797
- COL1A2: ExTRI; PMID 15345715
- COL4A1: ExTRI; PMID 22253229
- COP1: ExTRI; PMID 15103385, 15492238, 15861129, 19837670, 21403399
- CORO1B: ExTRI; PMID 16946709
- COX7A2L: HTRI; PMID 16980608
- CPD: ExTRI; PMID 16357511
- CREB1: ExTRI; PMID 15967108
- CREBBP: ExTRI; PMID 10435595, 10435630, 10777477, 10833421, 11390631, 11466559, 11709699, 11779500, 11928223, 12164786, 12501250, 15632413 and 10 more
- CRTC3: HTRI; PMID 16980608
- CSN2 (casein beta): ExTRI; PMID 9806359
- CSNK1A1 (casein kinase 1 alpha 1): ExTRI; PMID 16024788
- CSNK2A2: ExTRI; PMID 16882692
- CTDSPL2: HTRI; PMID 16980608
- CTNND1: ExTRI; PMID 24799195
- CTSK: GEREDB; PMID 17210673
- CTSL: ExTRI; PMID 17916908, 20536385
- CXCL1: ExTRI, NTNU curated; PMID 19258312
- CXCL12 (C-X-C motif chemokine ligand 12): CytReg, GEREDB; PMID 17108103, 25453873
- CXCL14: ExTRI; PMID 20406462
- CXCL2: ExTRI; PMID 15132979
- CXCL5: ExTRI; PMID 22114072
- CXCL8: ExTRI, GEREDB; PMID 11781291, 15372276, 15945132, 22114072, 23666675
- CYFIP2: ExTRI, TRRUST; PMID 15856024, 17245118
- CYP1A1: GEREDB; PMID 8389669
- CYP2B6: ExTRI; PMID 23054612
- CYP3A4: ExTRI; PMID 23536728
- DAB2: ExTRI; PMID 11437382
- DAD1: ExTRI; PMID 18487508
- DAPK1: ExTRI; PMID 20943371, 24217921
- DAXX: ExTRI; PMID 15339933
- DCAF1: ExTRI; PMID 22184063
- DCLK1: ExTRI; PMID 20856855
- DCUN1D1: ExTRI; PMID 18980971
- DDB1: ExTRI, TRRUST; PMID 16357511, 19382146
- DDR1 (discoidin domain receptor tyrosine kinase 1): ExTRI; PMID 21398698, 8977099
- DDX17: ExTRI; PMID 20663877
- DELEC1: ExTRI; PMID 18556654
- DIDO1 (death inducer-obliterator 1): ExTRI; PMID 15750633
- DLST: ExTRI; PMID 17916908, 21191025
- DNM1L: ExTRI; PMID 17317671
- DRAM1: ExTRI; PMID 17304243, 17397945, 22082963
- DSC3: ExTRI; PMID 12789271
- DUOXA1: ExTRI, NTNU curated; PMID 21362455
- DUSP11: DoRothEA-A, ExTRI, HTRI; PMID 19120688
- DYM: ExTRI; PMID 21460765
- DYNC1H1: ExTRI; PMID 9627114, 9781666
- DYRK2: ExTRI; PMID 18336191
- E4F1: GEREDB; PMID 10644996
- EDA2R: ExTRI; PMID 19543321, 20434500
- EDN2: DoRothEA-A; PMID 18431400, 21394211
- EFNB3: ExTRI; PMID 16596216
- EGF: ExTRI; PMID 19853299
- EGR1: ExTRI, NTNU curated, TRRUST; PMID 15548700, 16990849, 20190820
- EHMT1 (euchromatic histone lysine methyltransferase 1): ExTRI; PMID 20588255
- EHMT2 (euchromatic histone lysine methyltransferase 2): ExTRI; PMID 24492005
- EIF2AK2 (eukaryotic translation initiation factor 2 alpha kinase 2): ExTRI; PMID 10082513, 19416861
- EIF3B: HTRI; PMID 16980608
- ELAVL1: ExTRI; PMID 14517280
- EPCAM: DoRothEA-A, ExTRI, HTRI; PMID 19141643
- ERBB2: ExTRI; PMID 15217513, 21556644, 23300358
- ERCC2: ExTRI; PMID 11319235
- ERCC3: ExTRI; PMID 9315650
- ERVK-11: ExTRI; PMID 12165852, 12773395
- ESR1: ExTRI, TRRUST; PMID 15012604, 19351845, 20696891, 21191649, 21655924
- FADD: ExTRI; PMID 10744735
- FBXO32: ExTRI; PMID 21546904
- FGFR1: ExTRI; PMID 16557594, 18811981, 22466965, 24492005
- FHIT: ExTRI; PMID 15131018, 22467867
- FLOT2: ExTRI; PMID 18296650
- FMO3: ExTRI; PMID 20570689
- FNBP4: GEREDB; PMID 10510470
- FOSL1 (FOS like 1, AP-1 transcription factor subunit): ExTRI, NTNU curated; PMID 22198213
- FOXP3: GEREDB; PMID 20075077
- FRMD5: ExTRI, TRRUST; PMID 19139068
- FTH1: ExTRI, GEREDB; PMID 18372207
- FURIN: ExTRI; PMID 11448947
- FUS: TRRUST; PMID 12364590
- FXN: ExTRI; PMID 22862424
- GABRA6: ExTRI; PMID 10400708
- GAD2: ExTRI; PMID 22978699
- GAP43 (growth associated protein 43): ExTRI; PMID 19057620
- GAS1: ExTRI; PMID 21733196
- GATA1: ExTRI; PMID 19411634
- GATA2: ExTRI; PMID 22178888
- GATA4: ExTRI; PMID 21084315
- GBP2: ExTRI; PMID 19003964
- GC: ExTRI, TRRUST; PMID 19244234, 8642300
- GFI1: ExTRI; PMID 24023884
- GGH: HTRI; PMID 16980608
- GH1: ExTRI, GEREDB; PMID 23940366, 9360971
- GHRHR: ExTRI; PMID 10529175, 11852084, 24297337, 24737129
- GLB1: ExTRI; PMID 17685229
- GLI2: TRRUST; PMID 18813803
- GLIPR1: GEREDB; PMID 14871827
- GNAQ: ExTRI; PMID 22074401
- GNB1L: ExTRI; PMID 20160496
- GOT1 (glutamic-oxaloacetic transaminase 1): ExTRI; PMID 24280180
- GPHRB: HTRI; PMID 16980608
- GPNMB: DoRothEA-A, ExTRI, GEREDB, HTRI, TRRUST; PMID 15684612, 17845721
- GPR87: ExTRI, GEREDB, NTNU curated; PMID 19602589
- GPX1: DoRothEA-A, HTRI; PMID 16980608
- GPX2: ExTRI; PMID 16446369
- GSK3B: ExTRI; PMID 20513428, 23624843
- GSN: ExTRI; PMID 21801713
- GSTK1 (glutathione S-transferase kappa 1): ExTRI; PMID 15790310, 17077087
- GZMA: ExTRI; PMID 9651310
- H1-2: ExTRI; PMID 21954601
- H2BC11: ExTRI, HTRI; PMID 16980608, 21617703
- H3C12: HTRI; PMID 16980608
- HAMP: ExTRI, HTRI; PMID 17593032
- HBB: ExTRI; PMID 17548471
- HDAC2: GEREDB; PMID 20190809
- HDGF: ExTRI; PMID 22006999
- HEXIM1: ExTRI; PMID 22948151
- HFM1: ExTRI; PMID 11319235, 15674334
- HIPK1: ExTRI; PMID 12702766
- HIPK4: ExTRI; PMID 18022393
- HLA-A: GEREDB; PMID 12857899, 15501971
- HLA-DRB1: ExTRI; PMID 11382926, 15289308, 15964798, 16230375
- HLA-E: ExTRI; PMID 1400626, 1652755
- HMGB1: ExTRI; PMID 12799451
- HMGCR: ExTRI; PMID 19454241
- HNRNPC: ExTRI; PMID 18296503, 21317560
- HNRNPD: ExTRI; PMID 17332334
- HNRNPK: ExTRI; PMID 20673990
- HNRNPR (heterogeneous nuclear ribonucleoprotein R): HTRI; PMID 16980608
- HNRNPUL1: DoRothEA-A, HTRI; PMID 16980608
- HOXA10: ExTRI; PMID 15044858
- HP: ExTRI; PMID 16199185, 22243239, 8857671
- HPGDS: ExTRI; PMID 15790310
- HPSE: ExTRI; PMID 16474844, 16901744
- HRAS: ExTRI, NTNU curated, TFactS, TRRUST; PMID 11127813, 21552926, 21552928, 9662334
- hsa-miR-127-3p: ExTRI; PMID 23762330
- hsa-miR-223-3p: ExTRI; PMID 23584479
- hsa-miR-224-5p: ExTRI; PMID 23474441
- HSF1 (heat shock transcription factor 1): TRRUST; PMID 20180806
- HSP90AA1: ExTRI; PMID 15284248, 15358769, 18996350, 24451373
- HSP90B1: ExTRI; PMID 23038705
- HSP90B2P: ExTRI; PMID 16264274
- HSPA4: ExTRI; PMID 16264274, 8418500
- HSPA5: ExTRI; PMID 15212714, 18840615, 20097177
- HSPA8: ExTRI; PMID 22028823
- HSPA9: ExTRI; PMID 20199942
- HSPB2: ExTRI; PMID 24859470
- HUNK: ExTRI; PMID 7494329
- ID4 (inhibitor of DNA binding 4): ExTRI, GEREDB; PMID 19500415, 19783986, 21293053
- IER3: DoRothEA-A, ExTRI, GEREDB, HTRI, NTNU curated, TRRUST; PMID 11844788, 12360408
- IFNA1: ExTRI; PMID 19416861, 22509910
- IFNB1: ExTRI; PMID 17564708, 24180280
- IGBP1: ExTRI; PMID 15499020
- IGFBP1: ExTRI, GEREDB; PMID 11672436, 18056423
- IGKV1D-39: ExTRI; PMID 18811981
- IKBIP: ExTRI, NTNU curated; PMID 15389287
- IL4R: ExTRI; PMID 14678968
- IL5: ExTRI; PMID 14712090
- IL6R: ExTRI; PMID 24642471
- ILK: ExTRI; PMID 19334037
- ING1: ExTRI, TRRUST; PMID 10554029, 10660101, 10754201, 11956069, 14522900, 16440314, 16465410, 17332334, 9440695
- ING2: ExTRI; PMID 19962781
- INHBA: ExTRI; PMID 9349504
- INS: ExTRI; PMID 12392301, 22242153
- IRF1: ExTRI, GEREDB; PMID 11350897, 12732645, 15509808, 9806359
- ITFG1 (integrin alpha FG-GAP repeat containing 1): HTRI; PMID 16980608
- ITPR1: ExTRI; PMID 20351180
- ITSN1: ExTRI; PMID 10233872
- JAG2: HTRI; PMID 16980608
- JUN: ExTRI; PMID 10427119, 18604200, 8706975
- JUP (junction plakoglobin): ExTRI; PMID 23687381
- KAT2B: DoRothEA-A, ExTRI, HTRI; PMID 14614455, 15153330, 17293853, 17611664, 18945670, 20094059, 9266967
- KBTBD7 (kelch repeat and BTB domain containing 7): HTRI; PMID 16980608
- KCNH1: ExTRI; PMID 21655246
- KDM1A: ExTRI; PMID 18573881
- KDM6B: ExTRI; PMID 21483786
- KEAP1: ExTRI; PMID 18856068
- KIFBP (kinesin family binding protein): ExTRI; PMID 21325822
- KISS1: ExTRI; PMID 12474542
- KIT: GEREDB; PMID 19958353
- KLF17: ExTRI; PMID 25111898
- KLF5: ExTRI; PMID 17603560
- KMT5A: ExTRI; PMID 22117221
- KRAS: ExTRI; PMID 10448271, 10953306, 11514734, 14741382, 16061648, 18555006, 19107228, 20124454, 8274455
- KRT14: ExTRI; PMID 22577164, 22911849
- KRT15: ExTRI; PMID 23518503
- KRT8 (keratin 8): ExTRI; PMID 8615594
- KRT9: ExTRI; PMID 21617703, 22466965, 24492005
- LARGE1: ExTRI; PMID 11375983
- LASP1: ExTRI; PMID 19155088
- LATS2: ExTRI; PMID 22068052
- LCK: ExTRI; PMID 11781827
- LGALS1: ExTRI; PMID 11313981
- LHX2: ExTRI; PMID 23864708
- LIF: CytReg, ExTRI, GEREDB, NTNU curated; PMID 15193492, 18046411, 19907922, 22032922
- LIMK2: ExTRI; PMID 21079653
- LMO3: ExTRI; PMID 19995558
- LMO4: ExTRI; PMID 22906635
- LOX: ExTRI; PMID 17018618
- LRP1 (LDL receptor related protein 1): ExTRI, NTNU curated; PMID 21344396
- LRRC4: ExTRI; PMID 24404152
- LSP1: ExTRI; PMID 14712210
- LTA: ExTRI; PMID 21559665
- LUM: ExTRI; PMID 15051477
- MAGEE1: ExTRI; PMID 24023884
- MAML1: ExTRI; PMID 17317671, 24473123
- MAP1B: ExTRI; PMID 18656471
- MAP2K1: ExTRI; PMID 10529175, 9724739
- MAP3K1: ExTRI; PMID 20923779, 23376463
- MAP3K11: ExTRI; PMID 17174923, 24399089
- MAP3K14: ExTRI; PMID 8647846
- MAP3K5: ExTRI; PMID 21594902
- MAP4K4: ExTRI; PMID 15958553, 17113036
- MAPK1: ExTRI; PMID 10529175, 11409876, 15928193
- MAPK12: ExTRI; PMID 19251701
- MAPK13: ExTRI; PMID 24599959
- MAPK14: ExTRI; PMID 11437382, 14570892, 15132979
- MAPK3: ExTRI; PMID 16050810, 21187340
- MAPK8: ExTRI; PMID 10854211, 15958553, 18374905, 22353755, 22607268, 23376463
- MARK1: ExTRI; PMID 22466965
- MBP: ExTRI; PMID 10554029
- MDC1: ExTRI; PMID 21551225
- MDFIC: ExTRI; PMID 17186020
- MDH1: ExTRI; PMID 19229245
- MDK: GEREDB; PMID 12883697, 20811700
- MDM4: DoRothEA-A, ExTRI, TRRUST; PMID 10469568, 16492744, 17510313, 18172009, 18336191, 19521340, 20036872, 20080970, 20372076, 21394211, 21422812, 21750655 and 3 more
- ME3: ExTRI; PMID 22466965
- MEFV: ExTRI; PMID 20805247
- MFGE8: ExTRI; PMID 15340061, 17637751
- MFN2: ExTRI; PMID 20804729, 22510407
- MGA: HTRI; PMID 16980608
- MIF: ExTRI; PMID 12239594
- MINK1: ExTRI; PMID 23499005
- MIR145: ExTRI; PMID 19202062, 21349819
- MIR17HG: ExTRI, GEREDB; PMID 19696742
- MIR192: ExTRI; PMID 19088023
- MIR22: ExTRI; PMID 24449575
- MLH3: ExTRI; PMID 19558638
- MLIP: ExTRI; PMID 16601686, 17509529
- MMP7 (matrix metallopeptidase 7): GEREDB; PMID 19266094
- MMUT: ExTRI; PMID 15780936
- MPG: ExTRI; PMID 22801474
- MPO (myeloperoxidase): ExTRI; PMID 16440314
- MPPED2: ExTRI; PMID 10787423
- MRPL27: DoRothEA-A, HTRI; PMID 16980608
- MRPL41: ExTRI; PMID 10321740, 10777217, 11158615, 11313463, 11313981, 11429705, 11919562, 12024039, 12374749, 12384701, 12702557, 14743206 and 5 more
- MSH2: DoRothEA-A, ExTRI, HTRI; PMID 11350971, 8630028
- MTA1: ExTRI; PMID 22286760, 23552838
- MUC1: ExTRI; PMID 17308127, 20697347
- MVP: ExTRI, HTRI; PMID 19472297
- NACC2: ExTRI; PMID 22926524
- NANOG: ExTRI, GEREDB; PMID 15619621, 18371449, 20631301
- NCOA4: ExTRI; PMID 11956239
- NDN: ExTRI; PMID 10347180, 10713459
- NEDD1: GEREDB; PMID 19243593
- NF1: ExTRI; PMID 18440323
- NFE2L2: ExTRI; PMID 22559194
- NFKB1: ExTRI, TRRUST; PMID 15988033, 8247545
- NFKB2: ExTRI; PMID 12808109, 22701761
- NFYA: ExTRI; PMID 12167641, 12403781, 18372207, 21683812, 9249061
- NGF (nerve growth factor): ExTRI; PMID 10219080, 16729028
- NHLH2: DoRothEA-A; PMID 21394211
- NKX2-1: ExTRI; PMID 23995788
- NLRP1: ExTRI; PMID 23867003
- NLRP10: ExTRI; PMID 22365966
- NPM1 (nucleophosmin 1): ExTRI; PMID 15950182
- NPPA: ExTRI; PMID 8626545
- NQO1: ExTRI; PMID 12149651, 17077087, 22154326
- NR1D1 (nuclear receptor subfamily 1 group D member 1): ExTRI; PMID 15950182
- NTRK1: ExTRI, GEREDB; PMID 16729028
- NUAK1: ExTRI; PMID 21317932
- NUP214: ExTRI; PMID 9037031
- ODC1: ExTRI; PMID 17088079
- OMA1: ExTRI; PMID 22279545
- OSGIN1: ExTRI; PMID 18499678
- OTUD5: ExTRI; PMID 24143256
- OTX1: ExTRI; PMID 21478910
- P2RX6: GEREDB; PMID 10376970
- P2RY4: ExTRI; PMID 16652159
- PADI4: ExTRI; PMID 18499678
- PAF1: ExTRI; PMID 21617703
- PANK1: ExTRI; PMID 20833636, 23343762
- PAPPA: ExTRI; PMID 21829624
- PARK7: ExTRI; PMID 23149933, 23447676
- PARP1: ExTRI; PMID 18945670
- PC: ExTRI; PMID 21447739
- PCSK1: ExTRI; PMID 10692390, 15741235, 18076963
- PDCD4: ExTRI; PMID 18427550
- PDCD6: ExTRI; PMID 22712728
- PDF: ExTRI, NTNU curated; PMID 19100681
- PDK1: ExTRI; PMID 23867003
- PDLIM7: ExTRI; PMID 15829976, 22266808
- PDP1: ExTRI; PMID 12514180
- PDRG1: ExTRI; PMID 14562055
- PER2: ExTRI; PMID 24051492
- PGAM2: ExTRI; PMID 10359011
- PGP: ExTRI; PMID 20957096
- PHB1: ExTRI; PMID 14500729, 16918502, 21829624
- PI3: ExTRI; PMID 15928193, 20020498
- PIAS4: ExTRI; PMID 16793547
- PIERCE1: ExTRI; PMID 21159655
- PIK3C3: ExTRI; PMID 21057544
- PIK3R1: ExTRI; PMID 10321740, 18661553, 19763735, 21057544
- PITX1: ExTRI; PMID 17762884
- PKD1: ExTRI; PMID 16931520, 20388565
- PLAAT3 (phospholipase A and acyltransferase 3): ExTRI; PMID 25024203
- PLAC1: ExTRI; PMID 23999628
- PLAGL1: TRRUST; PMID 11896574
- PLK3: DoRothEA-A, TRRUST; PMID 16581545, 21394211
- PODXL: ExTRI; PMID 15155752
- POLD2: HTRI; PMID 19861536
- POLI: ExTRI; PMID 10023689, 10913176
- POLL: GEREDB; PMID 12509270
- POLR3B: ExTRI; PMID 23124897
- PPIA: ExTRI; PMID 11172610
- PPM1A: ExTRI; PMID 12514180
- PPM1J: DoRothEA-A; PMID 18431400, 21394211
- PPP1R13B: ExTRI; PMID 15090446, 15731768
- PPP1R2C: ExTRI; PMID 21217778
- PPP2CA: ExTRI; PMID 18519674
- PRDX6: ExTRI; PMID 15059885
- PRG3 (proteoglycan 3, pro eosinophil major basic protein 2): TRRUST; PMID 12135761
- PRIMA1: ExTRI; PMID 15860260
- PRKACA (protein kinase cAMP-activated catalytic subunit alpha): ExTRI; PMID 15123687
- PRKCG: ExTRI; PMID 10614633, 9895308
- PRRX1: ExTRI; PMID 12869633
- PRSS50 (serine protease 50): ExTRI, GEREDB; PMID 17283160
- PSENEN: ExTRI; PMID 19889971
- PSMA5: ExTRI; PMID 10614633
- PSMC6 (proteasome 26S subunit, ATPase 6): ExTRI; PMID 11007955, 11751459
- PSME3: ExTRI, NTNU curated; PMID 24157709
- PSRC1: ExTRI, HTRI; PMID 12082536, 18291097
- PTGDR (prostaglandin D2 receptor): ExTRI; PMID 18769160, 9556576
- PTK2 (protein tyrosine kinase 2): ExTRI; PMID 17725966, 17999388, 18493017, 20515733, 21071137, 21269258, 21355845, 24809783
- PTMA: ExTRI; PMID 18856068, 9185588
- PTN: ExTRI; PMID 20554748
- PTP4A1: ExTRI; PMID 18997816
- PTP4A2: HTRI; PMID 16980608
- PTPN13: ExTRI, GEREDB, TRRUST; PMID 11696979, 12459463
- PTPN6: ExTRI; PMID 21655924
- PVR: ExTRI; PMID 10435089, 10644996, 9037031, 9094626
- PYCARD: ExTRI; PMID 16715133
- PYHIN1: ExTRI; PMID 16479015
- RAB13: ExTRI; PMID 16946709
- RAB6C: ExTRI; PMID 18992151
- RACK1 (receptor for activated C kinase 1): HTRI; PMID 16980608
- RAD51B: GEREDB, TRRUST; PMID 9878257
- RAP2B: ExTRI; PMID 23535297
- RB1CC1: ExTRI; PMID 20614030
- RBL2: ExTRI; PMID 11032828
- RBM24: ExTRI; PMID 24356969
- RBM38: ExTRI; PMID 22027593
- RBM5: ExTRI; PMID 20309933
- RECQL4: ExTRI, GEREDB, NTNU curated, TRRUST; PMID 15674334
- RELA: ExTRI, TRRUST; PMID 11964305, 15988033, 21887328, 9890939
- REV3L: HTRI; PMID 16980608
- REXO4: HTRI; PMID 16980608
- RGCC: ExTRI; PMID 17146433
- RGS13: ExTRI; PMID 21531726
- RIGI: ExTRI; PMID 22616991
- RNF123: ExTRI; PMID 10562557, 11593391, 21422812, 22085928
- RNF144B (ring finger protein 144B): GEREDB; PMID 12853982
- RNF20: ExTRI; PMID 21617703
- RNH1: ExTRI; PMID 23474441
- ROCK1: ExTRI; PMID 17344417, 21221513
- RPH3AL: HTRI; PMID 16980608
- RPL11: ExTRI; PMID 21097889, 22467867
- RPL37: ExTRI; PMID 23874713
- RPS25: ExTRI; PMID 22777350
- RPSA: ExTRI; PMID 12386810
- RRAD: ExTRI; PMID 21221513
- RUNX1: ExTRI; PMID 23148227
- S100A12: ExTRI; PMID 7494329
- S100A6: ExTRI; PMID 18714402
- S100A9: ExTRI; PMID 19534726
- S100B: DoRothEA-A, ExTRI, TFactS, TRRUST; PMID 15178678, 20587415, 21546003
- SALL2: ExTRI; PMID 24040083
- SAMHD1: ExTRI; PMID 9806359
- SATB1: ExTRI; PMID 24260116
- SCFD2: HTRI; PMID 16980608
- SERPINF1: ExTRI; PMID 15856012
- SERPINH1 (serpin family H member 1): ExTRI; PMID 19521535
- SETD7: ExTRI; PMID 17646389
- SETDB1: ExTRI; PMID 24565839
- SGCA: ExTRI; PMID 14514686
- SGIP1: ExTRI; PMID 10516715
- SGK1: ExTRI; PMID 18430410, 19756449, 8647846, 9058378
- SH2D1A: ExTRI; PMID 15378026, 23165210
- SHC1: ExTRI; PMID 18988897
- SHH: ExTRI; PMID 17050669, 21042410
- SIN3A: ExTRI; PMID 22028823
- SIN3B: ExTRI; PMID 22028823
- SIRT1: ExTRI; PMID 11672522, 15604409, 16441846, 18755897, 19267881, 19649206, 20074560, 20160719, 20470934, 20631301, 20693263, 21920899 and 6 more
- SKP2: ExTRI; PMID 20513428, 21131783, 25165777
- SLC10A4: ExTRI; PMID 21239614, 9502429
- SLC16A1: ExTRI, NTNU curated; PMID 22184616
- SLC25A5: ExTRI; PMID 12080472, 24076372, 9671769
- SLC29A1: GEREDB; PMID 12416024
- SLC31A1: ExTRI; PMID 21422812, 24799195
- SLC4A4: ExTRI, NTNU curated; PMID 22243239
- SLC5A5 (solute carrier family 5 member 5): ExTRI; PMID 24052075
- SMAD2: ExTRI; PMID 23825360
- SMAD3: TRRUST; PMID 21900401
- SMARCA1: ExTRI; PMID 18303029
- SMARCA4: ExTRI; PMID 19448667
- SMPD1: GEREDB; PMID 15088070
- SOD2: ExTRI, GEREDB; PMID 10969820, 11313974, 15059885, 16740634, 20061391, 20601193, 20739073, 22009531, 23784082, 24047462
- SOX4: ExTRI; PMID 23246969
- SPARC: ExTRI; PMID 21339733
- SPATA18: ExTRI; PMID 21300779
- SPN: ExTRI; PMID 21947346
- SPP1 (secreted phosphoprotein 1): ExTRI, GEREDB; PMID 11807984, 16567167
- SQSTM1: ExTRI; PMID 15625236
- SRGN: ExTRI; PMID 9627114, 9781666, 9927993
- SRSF3: ExTRI; PMID 22777358
- STAT1: TRRUST; PMID 12364590
- STC1: ExTRI; PMID 18652825
- STEAP3: GEREDB; PMID 19302216
- STK11: ExTRI; PMID 21317932, 23995788
- STRAP (serine/threonine kinase receptor associated protein): ExTRI; PMID 17916563
- STUB1: ExTRI; PMID 17666403, 21478269
- SUB1: ExTRI; PMID 17555406, 21586571
- SULF2: ExTRI; PMID 19190338
- SUMO1 (small ubiquitin like modifier 1): ExTRI; PMID 11420669, 21187340
- SYVN1: HTRI; PMID 16980608
- TAAR1: ExTRI; PMID 20139776
- TAC1: ExTRI; PMID 11871818, 18374905
- TADA3: ExTRI; PMID 17452980
- TAF1L: HTRI; PMID 16980608
- TAT: ExTRI; PMID 22732402
- TBP: ExTRI, GEREDB; PMID 8405994
- TBPL1: ExTRI; PMID 11375890
- TBX3: ExTRI; PMID 17265068
- TCEAL1: DoRothEA-A, HTRI, TRRUST; PMID 16061257, 20421190
- TDG: ExTRI; PMID 23165212
- TFAP2A: ExTRI; PMID 16636674, 18980971
- TFAP2C: ExTRI; PMID 16636674
- TFDP1: GEREDB; PMID 9556576
- TFRC: ExTRI; PMID 11593391
- TGFBR2 (transforming growth factor beta receptor 2): ExTRI; PMID 19351843
- TICAM2 (TIR domain containing adaptor molecule 2): ExTRI; PMID 10196247
- TIMELESS (timeless circadian regulator): ExTRI; PMID 22511763
- TIMM50: ExTRI, NTNU curated; PMID 21621504
- TIMP3: ExTRI; PMID 10602522, 16236433, 9006089
- TKT: ExTRI; PMID 8384849
- TMEM33: HTRI; PMID 16980608
- TNFRSF10D: DoRothEA-A, ExTRI, HTRI; PMID 16230375
- TNFRSF11A: ExTRI; PMID 12080472, 20935676, 24076372, 8615026, 9037031, 9671769
- TNFRSF11B: ExTRI; PMID 18000166
- TNFRSF1A: GEREDB; PMID 11314015
- TNFSF14: ExTRI; PMID 11358973, 8663350
- TOPBP1: ExTRI; PMID 19289498
- TOR1AIP1: HTRI; PMID 16980608
- TP53BP2: ExTRI; PMID 15731768, 15969767, 19246451
- TP53TG3E: GEREDB; PMID 20736252
- TPO: ExTRI; PMID 8631011
- TRAF4: ExTRI, GEREDB; PMID 12788948, 16969126
- TRDMT1: HTRI; PMID 16980608
- TRIM28: ExTRI; PMID 17942928
- TRIM3: ExTRI, NTNU curated; PMID 20543135
- TRIM8: ExTRI; PMID 22262183
- TRPC6: ExTRI; PMID 23976973
- TRRAP: ExTRI; PMID 11779500, 12138177
- TSC1: ExTRI; PMID 19342893
- TSPO: ExTRI; PMID 22888789
- TSPYL2: ExTRI; PMID 17317670
- TUBB2A: ExTRI; PMID 16603638
- TUBB3: ExTRI; PMID 10400708
- TUG1 (taurine up-regulated 1): ExTRI; PMID 24853421
- TWIST1: ExTRI; PMID 18504427, 20689556
- TXN: ExTRI; PMID 16096367, 18945670
- UBA3: HTRI; PMID 16980608
- UBC: ExTRI; PMID 10889512
- UBE2B: ExTRI; PMID 18190682
- UBR5: ExTRI; PMID 11046142
- UCHL1: ExTRI; PMID 22279545
- UGT2B7: ExTRI; PMID 24682467
- UIMC1: ExTRI, GEREDB; PMID 19433585
- UNC5A: ExTRI, GEREDB; PMID 20372800
- UNC5B: GEREDB; PMID 15818407
- UNC5D: ExTRI, GEREDB; PMID 18402767
- UNG (uracil DNA glycosylase): ExTRI; PMID 20093361
- USP29: ExTRI; PMID 21285945
- USP7: ExTRI; PMID 20885946
- UTS2R (urotensin 2 receptor): ExTRI; PMID 7556087
- VHL: ExTRI; PMID 22071692
- VPS13B: HTRI; PMID 16980608
- WEE1: ExTRI; PMID 24336073
- WNK2: ExTRI; PMID 9724739
- WNT2: ExTRI; PMID 24003036
- WNT4: ExTRI; PMID 16343436
- WRAP53: ExTRI; PMID 19250907, 21924287
- XIAP: ExTRI, GEREDB; PMID 11059757, 12136132, 17488272, 18487508, 19425186
- XPC: ExTRI, TRRUST; PMID 12242345, 12771027, 12967652, 15927209, 16357511, 22336944, 23050045
- XRCC5: ExTRI, GEREDB; PMID 11937624, 14729967, 24265704
- YAP1: ExTRI; PMID 22068052, 23760493
- YPEL3: ExTRI, NTNU curated; PMID 20388804
- YWHAG (tyrosine 3-monooxygenase/tryptophan 5-monooxygenase activation protein gamma): ExTRI; PMID 21867493
- YWHAQ: ExTRI; PMID 12501250
- YY1: ExTRI; PMID 10787423
- ZBTB7A: ExTRI; PMID 19244234
- ZFP37: HTRI; PMID 16980608
- ZMIZ1: ExTRI; PMID 17584785
- ZNF215 (zinc finger protein 215): HTRI; PMID 16980608
- ZNF346: ExTRI; PMID 16931621
- ZNF611 (zinc finger protein 611): HTRI; PMID 16980608
- ZNHIT2: ExTRI; PMID 9037031
- ZSCAN25: HTRI; PMID 16980608

Transcription factor: TP53 (tumor protein p53)
